Target: OR1C1
Organism: Homo sapiens
Identifier: Q15619
Protein name: Olfactory receptor 1C1

Regulation collected from pathway and interaction resources:
- E2F4 (Transcription factor E2F4) regulates transcription of OR1C1 [HTRIdb; PMID 17531812]

Intercellular roles and location: cell surface, plasma membrane, receptor, transmembrane